lycopene epsilon-cyclase
Rhea reaction RHEA:53128

Enzyme classification: EC 5.5.1.18, lycopene epsilon-cyclase
Equation: delta-carotene = epsilon-carotene
Left side:
- delta-carotene [δ-carotene]: CHEBI:27705; formula C40H56, charge 0; SMILES CC(C)=CCC/C(C)=C/C=C/C(C)=C/C=C/C(C)=C/C=C/C=C(C)/C=C/C=C(C)/C=C/C1C(C)=CCCC1(C)C
Right side:
- epsilon-carotene [ε-carotene]: CHEBI:32549; formula C40H56, charge 0; SMILES CC1=CCCC(C)(C)C1/C=C/C(C)=C/C=C/C(C)=C/C=C/C=C(C)/C=C/C=C(C)/C=C/C1C(C)=CCCC1(C)C
Reaction SMILES (left to right): CC(C)=CCC/C(C)=C/C=C/C(C)=C/C=C/C(C)=C/C=C/C=C(C)/C=C/C=C(C)/C=C/C1C(C)=CCCC1(C)C>>CC1=CCCC(C)(C)C1/C=C/C(C)=C/C=C/C(C)=C/C=C/C=C(C)/C=C/C=C(C)/C=C/C1C(C)=CCCC1(C)C
Status: approved, chemically balanced.
Cross-references: MetaCyc RXN-8028; KEGG R07840
Specific form of: a carotenoid psi-end derivative = a carotenoid epsilon-end derivative (RHEA:55616)

Literature: PMID:11226339, PMID:12712234
